NOC3L (Homo sapiens): relations recorded in Comparative Toxicogenomics Database
Pathway Commons computed the links between genes from records about chemicals. Many just mean that two genes share a chemical or a treatment in the cited papers.

NOC3L has its expression controlled by INS [PMID 28628672].
NOC3L is affected by (-)-epigallocatechin 3-gallate [PMID 22079256]; 1-nitropyrene [PMID 19041380]; 17beta-estradiol [PMID 31614463]; 2,3,7,8-tetrachlorodibenzodioxine [PMID 20106945, 21632981]; 2-methylcholine [PMID 21179406]; 3-isobutyl-1-methyl-7H-xanthine [PMID 28628672]; Lactic Acid [PMID 30851411]; N(alpha)-methyl-L-tryptophan [PMID 31054353]; Resveratrol [PMID 23557933]; Selenium [PMID 19244175]; Vitamin E [PMID 19244175]; acrolein [PMID 32699268]; aflatoxin M1 [PMID 30928695]; all-trans-retinoic acid [PMID 23724009, 33167477]; alpha-pinene [PMID 32699268]; benzo[a]pyrene [PMID 19770486, 22316170]; benzo[a]pyrene diol epoxide I [PMID 19150397]; bisphenol A [PMID 31601247, 31629898]; bisphenol F [PMID 28628672]; caffeine [PMID 35688186]; cisplatin [PMID 27392435]; coumarin [PMID 35688186]; coumestrol [PMID 19167446]; cyclosporin A [PMID 20106945, 25562108]; cylindrospermopsin [PMID 24921660].
NOC3L is affected by dexamethasone [PMID 28628672]; dicrotophos [PMID 28302478]; fulvestrant [PMID 31601247]; hydrogen peroxide [PMID 21179406]; indometacin [PMID 28628672]; ivermectin [PMID 32959892]; kojic acid [PMID 16595896]; leflunomide [PMID 28988120]; nickel sulfate [PMID 22714537]; ozone [PMID 32699268]; paraquat [PMID 32680482, 34097952]; phenol red [PMID 31629898]; potassium chromate [PMID 22079256]; ribonucleotide; silicon dioxide [PMID 25895662]; urethane [PMID 28818685]; valproic acid [PMID 29154799, 37505509]; volatile organic compound [PMID 32699268].